L21_leader regulon
Lactobacillus rhamnosus GG, RegPrecise 3

Biological process: Ribosome biogenesis
Regulator family: RF00559
Regulog: L21_leader - Lactobacillaceae
Regulator type: RNA regulatory element
Size: 3 genes in 1 operons
Method: comparative genomics reconstruction; positions are relative to the first gene's start codon

Regulated operons:
- rplU-ysxB-rpmA. Element: CCCTCCTATGCAACC... at -100 (score 42.6). Genes: rplU (LGG_01690): LSU ribosomal protein L21p; ysxB (LGG_01689): FIG139598: Potential ribosomal protein; rpmA (LGG_01688): LSU ribosomal protein L27p.
